Reaction: ps_BS (MNXM1108037) = phosphatidylethanolamine (MNXM115) + 100 CO2 (MNXM13)
Not balanced or not checked.
Compounds:
- ps_BS (MNXM1108037; seedM:cpd11455), C8H11NO10P*2, charge -1, SMILES [*]C(=O)OCC(COP(=O)([O-])OC[C@H]([NH3+])C(=O)[O-])OC([*])=O
- phosphatidylethanolamine (MNXM115; chebi:16038), C7H12NO8P*2, charge 0, SMILES [*]C(=O)OCC(COP(=O)(O)OCCN)OC([*])=O
- CO2 (MNXM13; chebi:16526), CO2, charge 0, SMILES O=C=O

The same reaction in each source database:
- ModelSEED: 0.01 ps_BS = CO2 + 0.01 Phosphatidylethanolamine

Names: phosphatidylserine decarboxylase, yeast-specific, Golgi; PSERDg_SC; phosphatidylserine decarboxylase, yeast-specific

Source identifiers: ModelSEED rxn05273
MetaNetX MNXR144557
